KRT8 (keratin 8)
Signalling relations curated in SPIKE. Organism: Homo sapiens.

Upstream: TP53 activates (+) KRT8 by transcription regulation. Automated transfer [Riley 2008, PMID 18431400]
Upstream: ESR1 activates (+) KRT8 by transcription regulation [Wang 2004, PMID 14605097]
Interacts with: DMD (Y2H) [PMID 17145710]; BYSL (IP) [PMID 16713569]; ANXA1 (IP) [PMID 16189514]; PLAT (IP) [PMID 16189514]; RAF1 [PMID 15314064]; CASP3 (IP) [PMID 16189514]; CLN5 (Y2H) [PMID 17145710, 17353931]; FGFR3 (IP) [PMID 16169070]; KRT18 (Y2H) [PMID 10954706, 17145710]; TJP1 (Y2H) [PMID 16944923, 17145710]; ADGRG6 (IP) [PMID 17353931]; GRB2 (Y2H) [PMID 12577067, 17145710]; HSPA4L (Y2H) [PMID 17145710, 17353931]